MNXR134866: 8-methyl-3-hydroxy-decanoyl-ACP hydro-lyase

Reaction: 8-methyl-3-hydroxy-decanoyl-ACP = 8-methyl-trans-dec-2-enoyl-ACP + H2O
Not balanced or not checked.
Compounds:
- 8-methyl-3-hydroxy-decanoyl-ACP (MNXM10446; seedM:cpd11505)
- 8-methyl-trans-dec-2-enoyl-ACP (MNXM8220; seedM:cpd11506)
- H2O (WATER; mnx:WATER), H2O, charge 0, SMILES [H]O[H]
EC numbers: 4.2.1.0

The same reaction in each source database:
- ModelSEED rxn05369 (8-methyl-3-hydroxy-decanoyl-ACP hydro-lyase): 8-methyl-3-hydroxy-decanoyl-ACP = H2O + 8-methyl-trans-dec-2-enoyl-ACP
